Relations of Homo sapiens mycophenolic acid O-acyl-glucuronide(1-) in HumanCyc, through Pathway Commons
The pairs below are inferred automatically from reactions and complexes. Any citations are for those, not for the pair itself.

mycophenolic acid O-acyl-glucuronide(1-) is used to produce D-glucopyranuronic acid; mycophenolate.